Transport, Inner Membrane in Escherichia coli CFT073 (part 1 of 2)
Subsystem of ic_1306, a genome-scale metabolic model of Escherichia coli CFT073. It holds 326 reactions and 231 genes.

1. 1,2 diacylglycerol transport via flipping (periplasm to cytoplasm, n-C12:0) (12DGR120tipp)
   1,2-Diacyl-sn-glycerol (didodecanoyl, n-C12:0) [periplasm] → 1,2-Diacyl-sn-glycerol (didodecanoyl, n-C12:0) [cytosol]

2. 1,2 diacylglycerol transport via flipping (periplasm to cytoplasm, n-C14:0) (12DGR140tipp)
   1,2-Diacyl-sn-glycerol (ditetradecanoyl, n-C14:0) [periplasm] → 1,2-Diacyl-sn-glycerol (ditetradecanoyl, n-C14:0) [cytosol]

3. 1,2 diacylglycerol transport via flipping (periplasm to cytoplasm, n-C14:1) (12DGR141tipp)
   1,2-Diacyl-sn-glycerol (ditetradec-7-enoyl, n-C14:1) [periplasm] → 1,2-Diacyl-sn-glycerol (ditetradec-7-enoyl, n-C14:1) [cytosol]

4. 1,2 diacylglycerol transport via flipping (periplasm to cytoplasm, n-C16:0) (12DGR160tipp)
   1,2-Diacyl-sn-glycerol (dihexadecanoyl, n-C16:0) [periplasm] → 1,2-Diacyl-sn-glycerol (dihexadecanoyl, n-C16:0) [cytosol]

5. 1,2 diacylglycerol transport via flipping (periplasm to cytoplasm, n-C16:1) (12DGR161tipp)
   1,2-Diacyl-sn-glycerol (dihexadec-9-enoyl, n-C16:1) [periplasm] → 1,2-Diacyl-sn-glycerol (dihexadec-9-enoyl, n-C16:1) [cytosol]

6. 1,2 diacylglycerol transport via flipping (periplasm to cytoplasm, n-C18:0) (12DGR180tipp)
   1,2-Diacyl-sn-glycerol (dioctadecanoyl, n-C18:0) [periplasm] → 1,2-Diacyl-sn-glycerol (dioctadecanoyl, n-C18:0) [cytosol]

7. 1,2 diacylglycerol transport via flipping (periplasm to cytoplasm, n-C18:1) (12DGR181tipp)
   1,2-Diacyl-sn-glycerol (dioctadec-11-enoyl, n-C18:1) [periplasm] → 1,2-Diacyl-sn-glycerol (dioctadec-11-enoyl, n-C18:1) [cytosol]

8. (R)-Propane-1,2-diol facilitated transport (periplasm) (12PPDRtpp)
   (R)-Propane-1,2-diol [periplasm] ⇌ (R)-Propane-1,2-diol [cytosol]

9. (S)-Propane-1,2-diol facilitated transport (periplasm) (12PPDStpp)
   (S)-Propane-1,2-diol [periplasm] ⇌ (S)-Propane-1,2-diol [cytosol]

10. 1,4-alpha-D-glucan transport via ABC system (periplasm) (14GLUCANabcpp)
   1,4-alpha-D-glucan [periplasm] + ATP [cytosol] + H2O [cytosol] → 1,4-alpha-D-glucan [cytosol] + ADP [cytosol] + H+ [cytosol] + Phosphate [cytosol]
   Genes: C_RS23700 and malF and malG and C_RS23710

11. 2,3-diaminopropionate transport in via proton symport (23DAPPAt2pp)
   2,3-diaminopropionate [periplasm] + H+ [periplasm] → 2,3-diaminopropionate [cytosol] + H+ [cytosol]

12. 2-Acyl-sn-glycero-3-phosphatidate (n-C12:0) transporter via facilitated diffusion (periplasm) (2AGPA120tipp)
   2-dodecanoyl-sn-glycerol 3-phosphate [periplasm] → 2-dodecanoyl-sn-glycerol 3-phosphate [cytosol]
   Genes: C_RS16285

13. 3-hydroxypropionate transport via proton symport (periplasm) (3HPPtpp)
   3-Hydroxypropanoate [cytosol] + H+ [cytosol] → 3-Hydroxypropanoate [periplasm] + H+ [periplasm]

14. 2-Acyl-sn-glycero-3-phosphatidate (n-C14:0) transporter via facilitated diffusion (periplasm) (2AGPA140tipp)
   2-tetradecanoyl-sn-glycerol 3-phosphate [periplasm] → 2-tetradecanoyl-sn-glycerol 3-phosphate [cytosol]
   Genes: C_RS16285

15. 2-Acyl-sn-glycero-3-phosphatidate (n-C14:1) transporter via facilitated diffusion (periplasm) (2AGPA141tipp)
   2-tetradec-7-enoyl-sn-glycerol 3-phosphate [periplasm] → 2-tetradec-7-enoyl-sn-glycerol 3-phosphate [cytosol]
   Genes: C_RS16285

16. 2-Acyl-sn-glycero-3-phosphatidate (n-C16:0) transporter via facilitated diffusion (periplasm) (2AGPA160tipp)
   2-hexadecanoyl-sn-glycerol 3-phosphate [periplasm] → 2-hexadecanoyl-sn-glycerol 3-phosphate [cytosol]
   Genes: C_RS16285

17. 2-Acyl-sn-glycero-3-phosphatidate (n-C16:1) transporter via facilitated diffusion (periplasm) (2AGPA161tipp)
   2-hexadec-9-enoyl-sn-glycerol 3-phosphate [periplasm] → 2-hexadec-9-enoyl-sn-glycerol 3-phosphate [cytosol]
   Genes: C_RS16285

18. 2-Acyl-sn-glycero-3-phosphatidate (n-C18:0) transporter via facilitated diffusion (periplasm) (2AGPA180tipp)
   2-octadecanoyl-sn-glycerol 3-phosphate [periplasm] → 2-octadecanoyl-sn-glycerol 3-phosphate [cytosol]
   Genes: C_RS16285

19. 2-Acyl-sn-glycero-3-phosphatidate (n-C18:1) transporter via facilitated diffusion (periplasm) (2AGPA181tipp)
   2-octadec-11-enoyl-sn-glycerol 3-phosphate [periplasm] → 2-octadec-11-enoyl-sn-glycerol 3-phosphate [cytosol]
   Genes: C_RS16285

20. 2-Acyl-sn-glycero-3-phosphoethanolamine (n-C12:0) transporter via facilitated diffusion (periplasm) (2AGPE120tipp)
   2-Acyl-sn-glycero-3-phosphoethanolamine (n-C12:0) [periplasm] → 2-Acyl-sn-glycero-3-phosphoethanolamine (n-C12:0) [cytosol]
   Genes: C_RS16285

21. 2-Acyl-sn-glycero-3-phosphoethanolamine (n-C14:0) transporter via facilitated diffusion (periplasm) (2AGPE140tipp)
   2-Acyl-sn-glycero-3-phosphoethanolamine (n-C14:0) [periplasm] → 2-Acyl-sn-glycero-3-phosphoethanolamine (n-C14:0) [cytosol]
   Genes: C_RS16285

22. 5-Methylthio-D-ribose transport via proton symport (periplasm) (5MTRtpp)
   5-Methylthio-D-ribose [cytosol] + H+ [cytosol] → 5-Methylthio-D-ribose [periplasm] + H+ [periplasm]

23. 2-Acyl-sn-glycero-3-phosphoethanolamine (n-C14:1) transporter via facilitated diffusion (periplasm) (2AGPE141tipp)
   2-Acyl-sn-glycero-3-phosphoethanolamine (n-C14:1) [periplasm] → 2-Acyl-sn-glycero-3-phosphoethanolamine (n-C14:1) [cytosol]
   Genes: C_RS16285

24. 2-Acyl-sn-glycero-3-phosphoethanolamine (n-C16:0) transporter via facilitated diffusion (periplasm) (2AGPE160tipp)
   2-Acyl-sn-glycero-3-phosphoethanolamine (n-C16:0) [periplasm] → 2-Acyl-sn-glycero-3-phosphoethanolamine (n-C16:0) [cytosol]
   Genes: C_RS16285

25. 2-Acyl-sn-glycero-3-phosphoethanolamine (n-C16:1) transporter via facilitated diffusion (periplasm) (2AGPE161tipp)
   2-Acyl-sn-glycero-3-phosphoethanolamine (n-C16:1) [periplasm] → 2-Acyl-sn-glycero-3-phosphoethanolamine (n-C16:1) [cytosol]
   Genes: C_RS16285

26. 5-Dehydro-D-gluconate transport via proton symport, reversible (periplasm) (5DGLCNt2rpp)
   5-Dehydro-D-gluconate [periplasm] + H+ [periplasm] ⇌ 5-Dehydro-D-gluconate [cytosol] + H+ [cytosol]
   Genes: C_RS25330

27. Acetaldehyde reversible transport (periplasm) (ACALDtpp)
   Acetaldehyde [periplasm] ⇌ Acetaldehyde [cytosol]
   Genes: none (spontaneous)

28. Acetoacetate transport via proton symport  (periplasm) (ACACt2pp)
   Acetoacetate [periplasm] + H+ [periplasm] ⇌ Acetoacetate [cytosol] + H+ [cytosol]
   Genes: C_RS13120

29. Acetate reversible transport via proton symport (periplasm) (ACt2rpp)
   Acetate [periplasm] + H+ [periplasm] ⇌ Acetate [cytosol] + H+ [cytosol]

30. Na+/Acetate symport (periplasm) (ACt4pp)
   Acetate [periplasm] + Sodium [periplasm] → Acetate [cytosol] + Sodium [cytosol]
   Genes: C_RS23950

31. N-acetyl-D-mannosamine transport via PTS  (periplasm) (ACMANAptspp)
   N-Acetyl-D-mannosamine [periplasm] + Phosphoenolpyruvate [cytosol] → N-Acetyl-D-mannosamine 6-phosphate [cytosol] + Pyruvate [cytosol]
   Genes: C_RS10520 and C_RS10525 and C_RS10530 and C_RS14015 and C_RS14020

32. Pyruvate reversible transport via proton symport (periplasm) (PYRt2rpp)
   H+ [periplasm] + Pyruvate [periplasm] ⇌ H+ [cytosol] + Pyruvate [cytosol]

33. N-Acetyl-D-glucosamine transport via PEP:Pyr PTS  (periplasm) (ACGAptspp)
   N-Acetyl-D-glucosamine [periplasm] + Phosphoenolpyruvate [cytosol] → N-Acetyl-D-glucosamine 6-phosphate [cytosol] + Pyruvate [cytosol]
   Genes: (C_RS14025 and C_RS06435 and C_RS14015 and C_RS14020) or (C_RS03540 and C_RS14015 and C_RS14020)

34. O-Acetyl-L-serine export via facilitated transport (ACSERtpp)
   O-Acetyl-L-serine [cytosol] → O-Acetyl-L-serine [periplasm]
   Genes: C_RS14730 or C_RS09225

35. Adenine transport via proton symport (reversible) (periplasm) (ADEt2rpp)
   Adenine [periplasm] + H+ [periplasm] ⇌ Adenine [cytosol] + H+ [cytosol]
   Genes: C_RS21140 or C_RS21625

36. N-acetylneuraminate proton symport (periplasm) (ACNAMt2pp)
   N-Acetylneuraminate [periplasm] + H+ [periplasm] → N-Acetylneuraminate [cytosol] + H+ [cytosol]
   Genes: C_RS18860

37. N-acetylmuramate transport via PEP:Pyr PTS (periplasm) (ACMUMptspp)
   N-Acetylmuramate [periplasm] + Phosphoenolpyruvate [cytosol] → N-acetylmuramate 6-phosphate [cytosol] + Pyruvate [cytosol]
   Genes: C_RS14025 and C_RS14075 and C_RS14015 and C_RS14020

38. Adenosine transport in via proton symport (periplasm) (ADNt2pp_copy2)
   Adenosine [periplasm] + H+ [periplasm] ⇌ Adenosine [cytosol] + H+ [cytosol]
   Genes: C_RS13965

39. Adenosine transport in via proton symport (periplasm) (ADNt2pp_copy1)
   Adenosine [periplasm] + H+ [periplasm] → Adenosine [cytosol] + H+ [cytosol]
   Genes: C_RS16865 or C_RS13900

40. Adenosylcobalamin transport via ABC system (periplasm) (ADOCBLabcpp)
   Adenosylcobalamin [periplasm] + ATP [cytosol] + H2O [cytosol] → Adenosylcobalamin [cytosol] + ADP [cytosol] + H+ [cytosol] + Phosphate [cytosol]
   Genes: C_RS09970 and C_RS09960 and C_RS00895

41. L-alanine transport in via proton symport (periplasm) (ALAt2pp_copy2)
   L-Alanine [periplasm] + H+ [periplasm] ⇌ L-Alanine [cytosol] + H+ [cytosol]

42. L-alanine transport via ABC system (periplasm) (ALAabcpp)
   L-Alanine [periplasm] + ATP [cytosol] + H2O [cytosol] → ADP [cytosol] + L-Alanine [cytosol] + H+ [cytosol] + Phosphate [cytosol]
   Genes: livF and C_RS20090 and C_RS20100 and C_RS20120 and C_RS20095

43. 2-oxoglutarate reversible transport via symport (periplasm) (AKGt2rpp)
   2-Oxoglutarate [periplasm] + H+ [periplasm] ⇌ 2-Oxoglutarate [cytosol] + H+ [cytosol]
   Genes: C_RS14780

44. D-alanyl-D-alanine (DalaDala) transport via ABC system (periplasm) (ALAALAabcpp)
   D-Alanyl-D-alanine [periplasm] + ATP [cytosol] + H2O [cytosol] → ADP [cytosol] + D-Alanyl-D-alanine [cytosol] + H+ [cytosol] + Phosphate [cytosol]
   Genes: C_RS20610 and C_RS20600 and C_RS20595 and C_RS20590 and C_RS20585

45. L-alanine transport in via proton symport (periplasm) (ALAt2pp_copy1)
   L-Alanine [periplasm] + H+ [periplasm] → L-Alanine [cytosol] + H+ [cytosol]
   Genes: C_RS25060

46. L-alanine transport in via sodium symport (periplasm) (ALAt4pp)
   L-Alanine [periplasm] + Sodium [periplasm] → L-Alanine [cytosol] + Sodium [cytosol]
   Genes: C_RS00045

47. L-asparagine transport via ABC system (periplasm) (ASNabcpp)
   L-Asparagine [periplasm] + ATP [cytosol] + H2O [cytosol] → ADP [cytosol] + L-Asparagine [cytosol] + H+ [cytosol] + Phosphate [cytosol]

48. L-asparagine reversible transport via proton symport (periplasm) (ASNt2rpp)
   L-Asparagine [periplasm] + H+ [periplasm] ⇌ L-Asparagine [cytosol] + H+ [cytosol]
   Genes: C_RS08815

49. Allantoin transport in via proton symport (periplasm) (ALLTNt2rpp)
   Allantoin [periplasm] + H+ [periplasm] ⇌ Allantoin [cytosol] + H+ [cytosol]
   Genes: C_RS02885

50. D-allose transport via ABC system (periplasm) (ALLabcpp)
   D-Allose [periplasm] + ATP [cytosol] + H2O [cytosol] → ADP [cytosol] + D-Allose [cytosol] + H+ [cytosol] + Phosphate [cytosol]
   Genes: C_RS24085 and C_RS24090 and C_RS24080

51. L-aspartate transport in via proton symport (periplasm) (ASPt2pp_copy2)
   L-Aspartate [periplasm] + H+ [periplasm] ⇌ L-Aspartate [cytosol] + H+ [cytosol]

52. Aerobactin transport via ABC system (periplasm) (ARBTNabcpp)
   Aerobactin [periplasm] + ATP [cytosol] + H2O [cytosol] → ADP [cytosol] + Aerobactin [cytosol] + H+ [cytosol] + Phosphate [cytosol]
   Genes: C_RS00870 and C_RS00860 and C_RS00865

53. Arbutin transport via PEP:Pyr PTS (periplasm) (ARBTptspp)
   Arbutin [periplasm] + Phosphoenolpyruvate [cytosol] → Arbutin 6-phosphate [cytosol] + Pyruvate [cytosol]
   Genes: C_RS21910 and C_RS14015 and C_RS14020

54. L-ascorbate transport via PEP:Pyr PTS (periplasm) (ASCBptspp)
   L-Ascorbate [periplasm] + Phosphoenolpyruvate [cytosol] → L-ascorbate-6-phosphate [cytosol] + Pyruvate [cytosol]
   Genes: C_RS14015 and C_RS14020 and C_RS24955 and C_RS24950 and C_RS24945

55. Biotin transport via proton symport (periplasm) (BTNt2ipp)
   Biotin [periplasm] + H+ [periplasm] → Biotin [cytosol] + H+ [cytosol]

56. Butyrate transport via proton symport, reversible (periplasm) (BUTt2rpp)
   Butyrate (n-C4:0) [periplasm] + H+ [periplasm] ⇌ Butyrate (n-C4:0) [cytosol] + H+ [cytosol]
   Genes: C_RS13120

57. Aspartate transport via proton symport (2 H) (periplasm) (ASPt2_2pp)
   L-Aspartate [periplasm] + 2 H+ [periplasm] → L-Aspartate [cytosol] + 2 H+ [cytosol]
   Genes: C_RS20510

58. L-aspartate transport via ABC system (periplasm) (ASPabcpp), EC 3.6.3.21
   L-Aspartate [periplasm] + ATP [cytosol] + H2O [cytosol] → ADP [cytosol] + L-Aspartate [cytosol] + H+ [cytosol] + Phosphate [cytosol]
   Genes: C_RS03440 and C_RS03435 and C_RS03430 and artP

59. L-aspartate transport in via proton symport (periplasm) (ASPt2pp_copy1)
   L-Aspartate [periplasm] + H+ [periplasm] → L-Aspartate [cytosol] + H+ [cytosol]
   Genes: C_RS24000

60. L-asparate transport via proton symport (3 H) (periplasm) (ASPt2_3pp)
   L-Aspartate [periplasm] + 3 H+ [periplasm] → L-Aspartate [cytosol] + 3 H+ [cytosol]
   Genes: C_RS24670 or C_RS24265

61. Cobinamide transport via ABC system (uptake, periplasm) (CBIuabcpp), EC 3.6.3.33
   ATP [cytosol] + Cobinamide [periplasm] + H2O [cytosol] → ADP [cytosol] + Cobinamide [cytosol] + H+ [cytosol] + Phosphate [cytosol]
   Genes: C_RS09970 and C_RS09960 and C_RS00895

62. Cob(1)alamin transport via ABC system (periplasm) (CBL1abcpp), EC 3.6.3.33
   ATP [cytosol] + Cob(I)alamin [periplasm] + H2O [cytosol] → ADP [cytosol] + Cob(I)alamin [cytosol] + H+ [cytosol] + Phosphate [cytosol]
   Genes: C_RS09970 and C_RS09960 and C_RS00895

63. L-Cysteinylglycine (Cys-Gly) transport via ABC system (periplasm) (CGLYabcpp)
   ATP [cytosol] + Cys Gly [periplasm] + H2O [cytosol] → ADP [cytosol] + Cys Gly [cytosol] + H+ [cytosol] + Phosphate [cytosol]
   Genes: C_RS20610 and C_RS20600 and C_RS20595 and C_RS20590 and C_RS20585

64. Beta-alanine transport in via proton symport (periplasm) (BALAt2pp)
   Beta-Alanine [periplasm] + H+ [periplasm] → Beta-Alanine [cytosol] + H+ [cytosol]
   Genes: C_RS25060

65. D-cysteine uptake via ABC system (periplasm) (CYSDabcpp)
   ATP [cytosol] + D-Cysteine [periplasm] + H2O [cytosol] → ADP [cytosol] + D-Cysteine [cytosol] + H+ [cytosol] + Phosphate [cytosol]

66. Butanesulfonate transport via ABC system (periplasm) (BUTSO3abcpp)
   ATP [cytosol] + Butanesulfonate [periplasm] + H2O [cytosol] → ADP [cytosol] + Butanesulfonate [cytosol] + H+ [cytosol] + Phosphate [cytosol]
   Genes: (C_RS05080 and C_RS05065 and ssuC) or (C_RS02190 and tauB and C_RS02200)

67. Cytidine transport in via proton symport (periplasm) (CYTDt2pp_copy1)
   Cytidine [periplasm] + H+ [periplasm] → Cytidine [cytosol] + H+ [cytosol]
   Genes: C_RS13900 or C_RS16865

68. Cytidine transport in via proton symport (periplasm) (CYTDt2pp_copy2)
   Cytidine [periplasm] + H+ [periplasm] ⇌ Cytidine [cytosol] + H+ [cytosol]
   Genes: C_RS13965

69. Deoxyadenosine transport in via proton symport (periplasm) (DADNt2pp)
   Deoxyadenosine [periplasm] + H+ [periplasm] → Deoxyadenosine [cytosol] + H+ [cytosol]
   Genes: C_RS16865 or C_RS13900

70. Cronobetaine outward transport (H+ antiport) (CTBTt2rpp)
   Crotonobetaine [periplasm] + H+ [periplasm] ⇌ Crotonobetaine [cytosol] + H+ [cytosol]
   Genes: C_RS24200

71. L-carnitine outward transport (H+ antiport) (CRNt2rpp)
   L-Carnitine [periplasm] + H+ [periplasm] ⇌ L-Carnitine [cytosol] + H+ [cytosol]
   Genes: C_RS24200

72. Carnitine/butyrobetaine antiporter (periplasm) (CRNt7pp)
   L-Carnitine [periplasm] + Gamma-butyrobetaine [cytosol] → L-Carnitine [cytosol] + Gamma-butyrobetaine [periplasm]
   Genes: C_RS00230

73. L-carnitine transport via ABC system (periplasm) (CRNabcpp)
   ATP [cytosol] + L-Carnitine [periplasm] + H2O [cytosol] → ADP [cytosol] + L-Carnitine [cytosol] + H+ [cytosol] + Phosphate [cytosol]
   Genes: C_RS15350 and C_RS15355 and C_RS15360

74. Crotonobetaine transport via ABC system (periplasm) (CTBTabcpp)
   ATP [cytosol] + Crotonobetaine [periplasm] + H2O [cytosol] → ADP [cytosol] + Crotonobetaine [cytosol] + H+ [cytosol] + Phosphate [cytosol]
   Genes: C_RS15350 and C_RS15355 and C_RS15360

75. Cytosine transport in via proton symport (periplasm) (CSNt2pp)
   Cytosine [periplasm] + H+ [periplasm] → Cytosine [cytosol] + H+ [cytosol]
   Genes: C_RS02120

76. M-diaminopimelic acid ABC transport (periplasm) (DAPabcpp)
   Meso-2,6-Diaminoheptanedioate [periplasm] + ATP [cytosol] + H2O [cytosol] → Meso-2,6-Diaminoheptanedioate [cytosol] + ADP [cytosol] + H+ [cytosol] + Phosphate [cytosol]

77. CO2 transporter via diffusion (periplasm) (CO2tpp)
   CO2 [periplasm] ⇌ CO2 [cytosol]
   Genes: none (spontaneous)

78. Dihydroxyacetone transport via facilitated diffusion (periplasm) (DHAtpp)
   Dihydroxyacetone [periplasm] ⇌ Dihydroxyacetone [cytosol]

79. D-alanine transport in via proton symport (periplasm) (DALAt2pp)
   D-Alanine [periplasm] + H+ [periplasm] → D-Alanine [cytosol] + H+ [cytosol]
   Genes: C_RS25060

80. Deoxycytidine transport in via proton symport (periplasm) (DCYTt2pp)
   Deoxycytidine [periplasm] + H+ [periplasm] → Deoxycytidine [cytosol] + H+ [cytosol]
   Genes: C_RS13900 or C_RS16865

81. Deoxyguanosine transport in via proton symport (periplasm) (DGSNt2pp)
   Deoxyguanosine [periplasm] + H+ [periplasm] → Deoxyguanosine [cytosol] + H+ [cytosol]
   Genes: C_RS16865

82. D-lactate transport via proton symport (periplasm) (D_LACt2pp)
   H+ [periplasm] + D-Lactate [periplasm] ⇌ H+ [cytosol] + D-Lactate [cytosol]
   Genes: C_RS17565

83. Dimethyl sulfoxide transport via diffusion (periplasm) (DMSOtpp)
   Dimethyl sulfoxide [periplasm] ⇌ Dimethyl sulfoxide [cytosol]
   Genes: none (spontaneous)

84. D-serine transport in via proton symport (periplasm) (DSERt2pp)
   H+ [periplasm] + D-Serine [periplasm] → H+ [cytosol] + D-Serine [cytosol]
   Genes: C_RS25060

85. Deoxyinosine transport in via proton symport (periplasm) (DINSt2pp)
   Deoxyinosine [periplasm] + H+ [periplasm] → Deoxyinosine [cytosol] + H+ [cytosol]
   Genes: C_RS16865

86. Deoxyuridine transport in via proton symport (periplasm) (DURIt2pp)
   Deoxyuridine [periplasm] + H+ [periplasm] → Deoxyuridine [cytosol] + H+ [cytosol]
   Genes: C_RS16865 or C_RS13900

87. 2-dehydro-3-deoxy-D-gluconate transport via proton symport, reversible (periplasm) (DDGLCNt2rpp)
   2-Dehydro-3-deoxy-D-gluconate [periplasm] + H+ [periplasm] ⇌ 2-Dehydro-3-deoxy-D-gluconate [cytosol] + H+ [cytosol]
   Genes: C_RS22975

88. Chitobiose transport via PEP:Pyr PTS (periplasm) (CHTBSptspp)
   N,N'-diacetylchitobiose [periplasm] + Phosphoenolpyruvate [cytosol] → Diacetylchitobiose-6-phosphate [cytosol] + Pyruvate [cytosol]
   Genes: C_RS14020

89. Ethanolamine transport in via proton symport (ETHAt2pp)
   Ethanolamine [periplasm] + H+ [periplasm] → Ethanolamine [cytosol] + H+ [cytosol]

90. Ethanol reversible transport via diffusion (periplasm) (ETOHtrpp)
   Ethanol [periplasm] ⇌ Ethanol [cytosol]
   Genes: none (spontaneous)

91. Ethanesulfonate transport via ABC system (periplasm) (ETHSO3abcpp)
   ATP [cytosol] + Ethanesulfonate [periplasm] + H2O [cytosol] → ADP [cytosol] + Ethanesulfonate [cytosol] + H+ [cytosol] + Phosphate [cytosol]
   Genes: C_RS05080 and C_RS05065 and ssuC

92. Coprogen transport via ABC system (periplasm) (CPGNabcpp)
   ATP [cytosol] + Coprogen [periplasm] + H2O [cytosol] → ADP [cytosol] + Coprogen [cytosol] + H+ [cytosol] + Phosphate [cytosol]
   Genes: C_RS00870 and C_RS00860 and C_RS00865

93. Formaldehyde transport via diffusion (periplasm) (FALDtpp)
   Formaldehyde [periplasm] ⇌ Formaldehyde [cytosol]
   Genes: none (spontaneous)

94. Choline transport via ABC system (periplasm) (CHLabcpp)
   ATP [cytosol] + Choline [periplasm] + H2O [cytosol] → ADP [cytosol] + Choline [cytosol] + H+ [cytosol] + Phosphate [cytosol]
   Genes: C_RS12610 and C_RS12615 and C_RS12620 and C_RS12625

95. Choline transport via proton symport (periplasm) (CHLt2pp)
   Choline [periplasm] + H+ [periplasm] → Choline [cytosol] + H+ [cytosol]
   Genes: C_RS02015

96. Fructose-6-phosphate transport via phosphate antiport (periplasm) (F6Pt6_2pp)
   D-Fructose 6-phosphate [periplasm] + 2 Phosphate [cytosol] → D-Fructose 6-phosphate [cytosol] + 2 Phosphate [periplasm]
   Genes: C_RS21635

97. Enterochelin transport (secretion) (FEENTERtpp)
   Enterochelin [cytosol] + H+ [periplasm] → Enterochelin [periplasm] + H+ [cytosol]
   Genes: C_RS03160

98. Fructose transport via PEP:Pyr PTS (f6p generating) (periplasm) (FRUpts2pp)
   D-Fructose [periplasm] + Phosphoenolpyruvate [cytosol] → D-Fructose 6-phosphate [cytosol] + Pyruvate [cytosol]
   Genes: C_RS10520 and C_RS10525 and C_RS10530 and C_RS14015 and C_RS14020

99. Fumarate transport via proton symport (2 H) (periplasm) (FUMt2_2pp)
   Fumarate [periplasm] + 2 H+ [periplasm] → Fumarate [cytosol] + 2 H+ [cytosol]
   Genes: C_RS20510

100. D-fructose transport via PEP:Pyr PTS (periplasm) (FRUptspp)
   D-Fructose [periplasm] + Phosphoenolpyruvate [cytosol] → D-Fructose 1-phosphate [cytosol] + Pyruvate [cytosol]
   Genes: C_RS12815 and C_RS12825 and C_RS14015 and C_RS14020

101. Fumarate transport via proton symport (3 H) (periplasm) (FUMt2_3pp)
   Fumarate [periplasm] + 3 H+ [periplasm] → Fumarate [cytosol] + 3 H+ [cytosol]
   Genes: C_RS24670 or C_RS24265 or C_RS03305

102. D-galacturonate transport via proton symport, reversible (periplasm) (GALURt2rpp)
   D-Galacturonate [periplasm] + H+ [periplasm] ⇌ D-Galacturonate [cytosol] + H+ [cytosol]
   Genes: C_RS18285

103. Sn-glycerol-3-phosphocholine transport via ABC system (periplasm) (G3PCabcpp)
   ATP [cytosol] + Sn-Glycero-3-phosphocholine [periplasm] + H2O [cytosol] → ADP [cytosol] + Sn-Glycero-3-phosphocholine [cytosol] + H+ [cytosol] + Phosphate [cytosol]
   Genes: C_RS20070 and C_RS20075 and ugpC and C_RS20065

104. D-galactonate transport via proton symport (periplasm) (GALCTNt2pp)
   D-Galactonate [periplasm] + H+ [periplasm] → D-Galactonate [cytosol] + H+ [cytosol]
   Genes: C_RS21750

105. D-glucosamine transport via PEP:Pyr PTS (periplasm) (GAMptspp)
   D-Glucosamine [periplasm] + Phosphoenolpyruvate [cytosol] → D-Glucosamine 6-phosphate [cytosol] + Pyruvate [cytosol]
   Genes: C_RS10520 and C_RS10525 and C_RS10530 and C_RS14015 and C_RS14020

106. D-Glucosamine 6-phosphate transport via phosphate antiport (periplasm) (GAM6Pt6_2pp)
   D-Glucosamine 6-phosphate [periplasm] + 2 Phosphate [cytosol] → D-Glucosamine 6-phosphate [cytosol] + 2 Phosphate [periplasm]
   Genes: C_RS21635

107. Glucose-6-phosphate transport via phosphate antiport (periplasm) (G6Pt6_2pp)
   D-Glucose 6-phosphate [periplasm] + 2 Phosphate [cytosol] → D-Glucose 6-phosphate [cytosol] + 2 Phosphate [periplasm]
   Genes: C_RS21635

108. Sn-glycerol-3-phosphoethanolamine transport via ABC system (periplasm) (G3PEabcpp)
   ATP [cytosol] + Sn-Glycero-3-phosphoethanolamine [periplasm] + H2O [cytosol] → ADP [cytosol] + Sn-Glycero-3-phosphoethanolamine [cytosol] + H+ [cytosol] + Phosphate [cytosol]
   Genes: C_RS20070 and C_RS20075 and ugpC and C_RS20065

109. D-galactarte transport via proton symport, reversible (periplasm) (GALCTt2rpp)
   D-Galactarate [periplasm] + H+ [periplasm] ⇌ D-Galactarate [cytosol] + H+ [cytosol]
   Genes: C_RS15920 or C_RS18420

110. D-fructuronate transport via proton symport, reversible (periplasm) (FRUURt2rpp)
   D-Fructuronate [periplasm] + H+ [periplasm] ⇌ D-Fructuronate [cytosol] + H+ [cytosol]
   Genes: C_RS25495

111. D-galactose transport via ABC system (periplasm) (GALabcpp), EC 3.6.3.17
   ATP [cytosol] + D-Galactose [periplasm] + H2O [cytosol] → ADP [cytosol] + D-Galactose [cytosol] + H+ [cytosol] + Phosphate [cytosol]
   Genes: (C_RS12715 and C_RS12720 and C_RS12710) or (C_RS25160 and C_RS25145 and C_RS25150 and C_RS25155)

112. L-fucose transport via proton symport (periplasm) (FUCtpp)
   L-Fucose [periplasm] + H+ [periplasm] ⇌ L-Fucose [cytosol] + H+ [cytosol]
   Genes: C_RS15985

113. Sn-glycerol-3-phosphoglycerol transport via ABC system (periplasm) (G3PGabcpp)
   ATP [cytosol] + Glycerophosphoglycerol [periplasm] + H2O [cytosol] → ADP [cytosol] + Glycerophosphoglycerol [cytosol] + H+ [cytosol] + Phosphate [cytosol]
   Genes: C_RS20070 and C_RS20075 and ugpC and C_RS20065

114. Sn-glycerol-3-phosphoethanolamine transport via ABC system (periplasm) (G3PIabcpp)
   ATP [cytosol] + Sn-Glycero-3-phospho-1-inositol [periplasm] + H2O [cytosol] → ADP [cytosol] + Sn-Glycero-3-phospho-1-inositol [cytosol] + H+ [cytosol] + Phosphate [cytosol]
   Genes: C_RS20070 and C_RS20075 and ugpC and C_RS20065

115. Sn-glycerol-3-phosphoserine transport via ABC system (periplasm) (G3PSabcpp)
   ATP [cytosol] + Glycerophosphoserine [periplasm] + H2O [cytosol] → ADP [cytosol] + Glycerophosphoserine [cytosol] + H+ [cytosol] + Phosphate [cytosol]
   Genes: C_RS20070 and C_RS20075 and ugpC and C_RS20065

116. D-galactose transport in via proton symport (periplasm) (GALt2pp)
   D-Galactose [periplasm] + H+ [periplasm] → D-Galactose [cytosol] + H+ [cytosol]
   Genes: C_RS16755

117. Galactitol transport via PEP:Pyr PTS (periplasm) (GALTptspp)
   Galactitol [periplasm] + Phosphoenolpyruvate [cytosol] → Galactitol 1-phosphate [cytosol] + Pyruvate [cytosol]
   Genes: C_RS12425 and C_RS12420 and C_RS12415 and C_RS14015 and C_RS14020

118. Sn-Glycerol 3-phosphate transport via ABC system (periplasm) (GLYC3Pabcpp), EC 3.6.3.20
   ATP [cytosol] + Glycerol 3-phosphate [periplasm] + H2O [cytosol] → ADP [cytosol] + Glycerol 3-phosphate [cytosol] + H+ [cytosol] + Phosphate [cytosol]
   Genes: C_RS20070 and C_RS20075 and ugpC and C_RS20065

119. Glycine betaine transport via ABC system (periplasm) (GLYBabcpp)
   ATP [cytosol] + Glycine betaine [periplasm] + H2O [cytosol] → ADP [cytosol] + Glycine betaine [cytosol] + H+ [cytosol] + Phosphate [cytosol]
   Genes: C_RS12610 and C_RS12615 and C_RS12620 and C_RS12625

120. Glycine transport in via proton symport (periplasm) (GLYt2pp_copy2)
   Glycine [periplasm] + H+ [periplasm] ⇌ Glycine [cytosol] + H+ [cytosol]

121. L-glutamate transport via ABC system (periplasm) (GLUabcpp), EC 3.6.3.21
   ATP [cytosol] + L-Glutamate [periplasm] + H2O [cytosol] → ADP [cytosol] + L-Glutamate [cytosol] + H+ [cytosol] + Phosphate [cytosol]
   Genes: C_RS03440 and C_RS03435 and C_RS03430 and artP

122. L-glutamate transport via proton symport, reversible (periplasm) (GLUt2rpp)
   L-Glutamate [periplasm] + H+ [periplasm] ⇌ L-Glutamate [cytosol] + H+ [cytosol]
   Genes: C_RS24000

123. 4-aminobutyrate/glutamate antiport (periplasm) (GLUABUTt7pp)
   4-Aminobutanoate [cytosol] + L-Glutamate [periplasm] ⇌ 4-Aminobutanoate [periplasm] + L-Glutamate [cytosol]
   Genes: C_RS09010

124. 4-aminobutyrate transport in via proton symport (periplasm) (ABUTt2pp)
   4-Aminobutanoate [periplasm] + H+ [periplasm] → 4-Aminobutanoate [cytosol] + H+ [cytosol]
   Genes: C_RS15270

125. Glycine betaine transport via proton symport (periplasm) (GLYBt2pp_copy1)
   Glycine betaine [periplasm] + H+ [periplasm] → Glycine betaine [cytosol] + H+ [cytosol]
   Genes: C_RS24200

126. D-glucose transport via ABC system (periplasm) (GLCabcpp), EC 3.6.3.17
   ATP [cytosol] + D-Glucose [periplasm] + H2O [cytosol] → ADP [cytosol] + D-Glucose [cytosol] + H+ [cytosol] + Phosphate [cytosol]
   Genes: C_RS12715 and C_RS12720 and C_RS12710

127. Glycolate transport via sodium symport (periplasm) (GLYCLTt4pp)
   Glycolate [periplasm] + Sodium [periplasm] → Glycolate [cytosol] + Sodium [cytosol]
   Genes: C_RS23950

128. Glycolate transport via proton symport, reversible (periplasm) (GLYCLTt2rpp)
   Glycolate [periplasm] + H+ [periplasm] ⇌ Glycolate [cytosol] + H+ [cytosol]
   Genes: C_RS17565

129. Guanosine transport in via proton symport (periplasm) (GSNt2pp)
   Guanosine [periplasm] + H+ [periplasm] → Guanosine [cytosol] + H+ [cytosol]
   Genes: C_RS16865

130. Glycine transport in via proton symport (periplasm) (GLYt2pp_copy1)
   Glycine [periplasm] + H+ [periplasm] → Glycine [cytosol] + H+ [cytosol]
   Genes: C_RS25060

131. Glycine transport in via sodium symport (periplasm) (GLYt4pp)
   Glycine [periplasm] + Sodium [periplasm] → Glycine [cytosol] + Sodium [cytosol]
   Genes: C_RS00045

132. D-glucarate transport via proton symport, reversible (periplasm) (GLCRt2rpp)
   D-Glucarate [periplasm] + H+ [periplasm] ⇌ D-Glucarate [cytosol] + H+ [cytosol]
   Genes: C_RS18420 or C_RS15920

133. D-glucuronate transport via proton symport, reversible (periplasm) (GLCURt2rpp)
   D-Glucuronate [periplasm] + H+ [periplasm] ⇌ D-Glucuronate [cytosol] + H+ [cytosol]
   Genes: C_RS22975 or C_RS18285

134. D-glucose transport in via proton symport (periplasm) (GLCt2pp)
   D-Glucose [periplasm] + H+ [periplasm] → D-Glucose [cytosol] + H+ [cytosol]
   Genes: C_RS16755

135. Sn-Glycerol 2-phosphate transport via ABC system (periplasm) (GLYC2Pabcpp)
   ATP [cytosol] + Glycerol 2-phosphate [periplasm] + H2O [cytosol] → ADP [cytosol] + Glycerol 2-phosphate [cytosol] + H+ [cytosol] + Phosphate [cytosol]
   Genes: C_RS20070 and C_RS20075 and ugpC and C_RS20065

136. Glycerol transport via channel (periplasm) (GLYCtpp)
   Glycerol [cytosol] ⇌ Glycerol [periplasm]
   Genes: C_RS23060 (can also be spontaneous)

137. D-glycerate transport via proton symport, reversible (periplasm) (GLYCAt2rpp)
   (R)-Glycerate [periplasm] + H+ [periplasm] ⇌ (R)-Glycerate [cytosol] + H+ [cytosol]
   Genes: C_RS15920 or C_RS18420

138. D-gluconate transport via proton symport, reversible (periplasm) (GLCNt2rpp)
   D-Gluconate [periplasm] + H+ [periplasm] ⇌ D-Gluconate [cytosol] + H+ [cytosol]
   Genes: C_RS25495 or C_RS19995 or C_RS19845 or C_RS25330

139. D-glucose transport via PEP:Pyr PTS (periplasm) (GLCptspp)
   D-Glucose [periplasm] + Phosphoenolpyruvate [cytosol] → D-Glucose 6-phosphate [cytosol] + Pyruvate [cytosol]
   Genes: (C_RS14025 and C_RS09495 and C_RS14015 and C_RS14020) or (C_RS14025 and C_RS06435 and C_RS14015 and C_RS14020) or (C_RS10520 and C_RS10525 and C_RS10530 and C_RS14015 and C_RS14020)

140. L-glutamine transport via ABC system (periplasm) (GLNabcpp), EC 3.6.3.21
   ATP [cytosol] + L-Glutamine [periplasm] + H2O [cytosol] → ADP [cytosol] + L-Glutamine [cytosol] + H+ [cytosol] + Phosphate [cytosol]
   Genes: C_RS04230 and C_RS04225 and glnQ

141. Na+/glutamate symport (periplasm) (GLUt4pp)
   L-Glutamate [periplasm] + Sodium [periplasm] → L-Glutamate [cytosol] + Sodium [cytosol]
   Genes: C_RS21135

142. Glyceraldehyde facilitated diffusion (periplasm) (GLYALDtpp)
   D-Glyceraldehyde [periplasm] ⇌ D-Glyceraldehyde [cytosol]
   Genes: C_RS23060

143. Glycerol-3-phosphate : phosphate antiporter (periplasm) (GLYC3Pt6pp)
   Glycerol 3-phosphate [periplasm] + Phosphate [cytosol] → Glycerol 3-phosphate [cytosol] + Phosphate [periplasm]
   Genes: C_RS13200

144. Guanine transport via diffusion (periplasm) (GUAtpp)
   Guanine [periplasm] ⇌ Guanine [cytosol]

145. H2s transport (periplasm) (H2St1pp)
   Hydrogen sulfide [cytosol] → Hydrogen sulfide [periplasm]
   Genes: none (spontaneous)

146. Hydrogen transport diffusion (periplasm) (H2tpp)
   Hydrogen [periplasm] ⇌ Hydrogen [cytosol]
   Genes: none (spontaneous)

147. Hexanoate transport via proton symport, reversible (periplasm) (HEXt2rpp)
   H+ [periplasm] + Hexanoate (n-C6:0) [periplasm] ⇌ H+ [cytosol] + Hexanoate (n-C6:0) [cytosol]
   Genes: C_RS13120

148. Guanine transport in via proton symport (periplasm) (GUAt2pp)
   Guanine [periplasm] + H+ [periplasm] → Guanine [cytosol] + H+ [cytosol]
   Genes: C_RS21140

149. Hypoxanthine transport (periplasm) (HYXNtpp)
   Hypoxanthine [periplasm] ⇌ Hypoxanthine [cytosol]

150. L-histidine reversible transport via proton symport (periplasm) (HISt2rpp)
   H+ [periplasm] + L-Histidine [periplasm] ⇌ H+ [cytosol] + L-Histidine [cytosol]
   Genes: C_RS00620

151. Lipoate transport via proton symport (periplasm) (LIPOt2pp)
   H+ [periplasm] + Lipoate [periplasm] → H+ [cytosol] + Lipoate [cytosol]

152. L-idonate transport via proton symport, reversible (periplasm) (IDONt2rpp), EC 3.6.3
   H+ [periplasm] + L-Idonate [periplasm] ⇌ H+ [cytosol] + L-Idonate [cytosol]
   Genes: C_RS25330

153. H2O transport via diffusion (periplasm) (H2Otpp)
   H2O [periplasm] ⇌ H2O [cytosol]
   Genes: C_RS04775 (can also be spontaneous)

154. L-lactate reversible transport via proton symport (periplasm) (L_LACt2rpp)
   H+ [periplasm] + L-Lactate [periplasm] ⇌ H+ [cytosol] + L-Lactate [cytosol]
   Genes: C_RS17565

155. Inosine transport in via proton symport (periplasm) (INSt2pp_copy2)
   H+ [periplasm] + Inosine [periplasm] ⇌ H+ [cytosol] + Inosine [cytosol]
   Genes: C_RS13965

156. L-leucine reversible transport via proton symport (periplasm) (LEUt2rpp)
   H+ [periplasm] + L-Leucine [periplasm] ⇌ H+ [cytosol] + L-Leucine [cytosol]
   Genes: C_RS02355

157. L-alanyl-D-glutamate transport in via proton symport (periplasm) (LALADGLUtpp)
   L-alanine-D-glutamate [periplasm] + H+ [periplasm] → L-alanine-D-glutamate [cytosol] + H+ [cytosol]
   Genes: C_RS09570 or tppB or C_RS24310 or C_RS03710

158. L-alanyl-L-glutamate transport in via proton symport (periplasm) (LALALGLUtpp)
   L-alanine-L-glutamate [periplasm] + H+ [periplasm] → L-alanine-L-glutamate [cytosol] + H+ [cytosol]
   Genes: C_RS09570 or tppB or C_RS24310 or C_RS03710

159. L-histidine transport via ABC system (periplasm) (HISabcpp), EC 3.6.3.21
   ATP [cytosol] + H2O [cytosol] + L-Histidine [periplasm] → ADP [cytosol] + H+ [cytosol] + L-Histidine [cytosol] + Phosphate [cytosol]
   Genes: C_RS13530 and C_RS13520 and C_RS13515 and C_RS13525

160. L-leucine transport via ABC system (periplasm) (LEUabcpp)
   ATP [cytosol] + H2O [cytosol] + L-Leucine [periplasm] → ADP [cytosol] + H+ [cytosol] + L-Leucine [cytosol] + Phosphate [cytosol]
   Genes: (livF and C_RS20090 and C_RS20100 and C_RS20120 and C_RS20095) or (livF and C_RS20090 and C_RS20100 and C_RS20105 and C_RS20095)

161. L-homoserineserine efflux via proton symport (HOMt2pp)
   H+ [periplasm] + L-Homoserine [cytosol] → H+ [cytosol] + L-Homoserine [periplasm]
   Genes: rhtA or rhtB

162. Inosine transport in via proton symport (periplasm) (INSt2pp_copy1)
   H+ [periplasm] + Inosine [periplasm] → H+ [cytosol] + Inosine [cytosol]
   Genes: C_RS16865

163. Maltohexaose transport via ABC system (periplasm) (MALTHXabcpp)
   ATP [cytosol] + H2O [cytosol] + Maltohexaose [periplasm] → ADP [cytosol] + H+ [cytosol] + Maltohexaose [cytosol] + Phosphate [cytosol]
   Genes: C_RS23700 and malF and malG and C_RS23710

164. Isethionate transport via ABC system (periplasm) (ISETACabcpp)
   ATP [cytosol] + H2O [cytosol] + Isethionic acid [periplasm] → ADP [cytosol] + H+ [cytosol] + Isethionic acid [cytosol] + Phosphate [cytosol]
   Genes: (C_RS02190 and tauB and C_RS02200) or (C_RS05080 and C_RS05065 and ssuC)

165. D-Malate transport via proton symport (2 H) (periplasm) (MALDt2_2pp)
   2 H+ [periplasm] + D-Malate [periplasm] → 2 H+ [cytosol] + D-Malate [cytosol]
   Genes: C_RS20510

166. Methanol reversible transport via diffusion (periplasm) (MEOHtrpp)
   Methanol [periplasm] ⇌ Methanol [cytosol]
   Genes: none (spontaneous)

167. L-methionine S-oxide transport via ABC system (periplasm) (METSOX1abcpp)
   ATP [cytosol] + H2O [cytosol] + L-Methionine Sulfoxide [periplasm] → ADP [cytosol] + H+ [cytosol] + L-Methionine Sulfoxide [cytosol] + Phosphate [cytosol]

168. L-methionine R-oxide transport via ABC system (periplasm) (METSOX2abcpp)
   ATP [cytosol] + H2O [cytosol] + L-methionine-R-sulfoxide [periplasm] → ADP [cytosol] + H+ [cytosol] + L-methionine-R-sulfoxide [cytosol] + Phosphate [cytosol]

169. Maltopentaose transport via ABC system (periplasm) (MALTPTabcpp)
   ATP [cytosol] + H2O [cytosol] + Maltopentaose [periplasm] → ADP [cytosol] + H+ [cytosol] + Maltopentaose [cytosol] + Phosphate [cytosol]
   Genes: C_RS23700 and malF and malG and C_RS23710

170. Maltotriose transport via ABC system (periplasm) (MALTTRabcpp), EC 3.6.3
   ATP [cytosol] + H2O [cytosol] + Maltotriose [periplasm] → ADP [cytosol] + H+ [cytosol] + Maltotriose [cytosol] + Phosphate [cytosol]
   Genes: C_RS23700 and malF and malG and C_RS23710